NPY4R: pathway-derived functional interactions
Reactome functional interaction network. Organism: Homo sapiens.

NPY4R is acted on by [expression control] NR3C1.
NPY4R is functionally linked, without direction, to [same complex, shared input] GNAI1, GNAI2, GNAI3, GNAT3, GNB1, GNG2, NPY, PPY, PYY.
NPY4R is inhibited by (-) [inhibition] GPSM1, GPSM3.